Pathway figure: Pathways of deoxyribonucleotide metabolism in mammalian cells
Paper: Deoxyribonucleotide Triphosphate Metabolism in Cancer and Metabolic Disease. Raquel Buj, et al. Front Endocrinol (Lausanne). 2018;9:177. PMC5915462, F1
Candidate Homo sapiens genes, from OCR of the figure and alias matching: DHODH, ADSL, GMPS, INS

Caption: Pathways of deoxyribonucleotide metabolism in mammalian cells. Simplified representation of purine (blue) and pyrimidine (orange) metabolism and their crosstalk with the major metabolic pathways, the pentose phosphate pathway [(PPP), red] and the tricarboxylic acid cycle (green). Key metabolic enzymes (green), their principal reactive substrates (gray), and the four deoxyribonucleotide triphosphate (dNTP) end-products (magenta) are shown. Glucose and glutamine feed into both purine and pyrimidine metabolism to donate carbons and nitrogens to all dNTPs. Abbreviations: RAT, phosphoribosylpyrophosphate amidotransferase; GARS, glycinamide ribonucleotide synthetase; GART, glycinamide ribonucleotide transformylase; FGAMS, phosphoribosylformyl-glycineamide synthetase; AIRS, phosphoribosylaminoimidazole synthetase; AIRC, phosphoribosylaminoimidazole carboxylase; SAICAR, phosphoribosylaminoimidazole-succinocarboxamide; ADSL, adenylosuccinate lyase; AICART, phosphoribosylaminoimidazolecarboxamide formyltransferase; IMPS, inosine monophosphate synthase; ADSS, adenylosuccinate synthetase; AK, adenylate kinase; NMPK, nucleotide monophosphate kinase; IMPS, inosine monophosphate dehydrogenase; GMPS, guanosine monophosphate synthetase; GK, guanylate kinase; XOR, xanthine oxidoreductase; HGPRT, hypoxanthine-guanine phosphoribosyltransferase; RNR, ribonucleotide reductase; CPS II, carbamoyl phosphate synthetase II; ATC, aspartate carbamoyltransferase; DHO, dihydroorotase; DHOD, dihydroorotase dehydrogenase; OPRT, orotate phosphoribosyltransferase; OMPD, orotidine monophosphate decarboxylase; CPTS, cytidine triphosphate synthetase; TS, thymidylate synthase; DUD, dihydrouracil dehydrogenase; DHP, dihydropyrimidinase; UP, ureidopropionase; Glut, glutamine; Gly, glycine; FTHF, N10-formyltetrahydrofolate; Asp, aspartate; PRPP, phosphoribosylpyrophosphate; Q, ubiquinone; MTHF, N5,N10-methylenetetrahydrofolate.
